Organism: Shewanella sp. (strain W3-18-1)

Sub-pathway: pyridoxine 5'-phosphate from D-erythrose 4-phosphate
Step 1 of 5: D-erythrose-4-phosphate dehydrogenase, gene epd (Sputw3181_3300), UniProt A1RN69, EC 1.2.1.72
  D-erythrose 4-phosphate + NAD(+) + H2O = 4-phospho-D-erythronate + NADH + 2 H(+) [RHEA:12056]
  Location: Cytoplasm
  Evidence for the pathway: by sequence model
Step 2 of 5: Erythronate-4-phosphate dehydrogenase, gene pdxB (Sputw3181_1564), UniProt A1RIA7, EC 1.1.1.290
  4-phospho-D-erythronate + NAD(+) = (R)-3-hydroxy-2-oxo-4-phosphooxybutanoate + NADH + H(+) [RHEA:18829]
  Location: Cytoplasm
  Function: Catalyzes the oxidation of erythronate-4-phosphate to 3-hydroxy-2-oxo-4-phosphonooxybutanoate.
  Evidence for the pathway: by sequence model
Step 3 of 5: Phosphoserine aminotransferase, gene serC (Sputw3181_1943), UniProt A1RJD3, EC 2.6.1.52
  O-phospho-L-serine + 2-oxoglutarate = 3-phosphooxypyruvate + L-glutamate [RHEA:14329]
  4-(phosphooxy)-L-threonine + 2-oxoglutarate = (R)-3-hydroxy-2-oxo-4-phosphooxybutanoate + L-glutamate [RHEA:16573]
  Cofactors: pyridoxal 5'-phosphate
  Location: Cytoplasm
  Function: Catalyzes the reversible conversion of 3-phosphohydroxypyruvate to phosphoserine and of 3-hydroxy-2-oxo-4-phosphonooxybutanoate to phosphohydroxythreonine.
  Evidence for the pathway: by sequence model

Pathway: pyridoxine 5'-phosphate biosynthesis (cofactor biosynthesis) in Shewanella sp. (strain W3-18-1).
